SNORA54 (Homo sapiens): relations recorded in Comparative Toxicogenomics Database

SNORA54 is affected by (-)-epigallocatechin 3-gallate [PMID 22079256]; Resveratrol [PMID 26667767]; cisplatin [PMID 27392435]; herbicide [PMID 28711546]; lipopolysaccharide [PMID 26667767]; potassium chromate [PMID 22079256]; versicolorin A [PMID 32106047].